LEFTY1/2 (Left-right determination factors)
Signalling relations curated in SPIKE. Organism: Homo sapiens.
This genes encodes for members of the TGF-beta family of proteins. A similar secreted protein in mouse plays a role in left-right asymmetry determination of organ systems during development.

Family with members: LEFTY1, LEFTY2